Caption: MYC-dependent miRNA regulation of glutamine metabolism. MYC was found to downregulate miR-23a/b, which targets Gls, resulting in increased production of glutamate from glutamine (Gao et al., ). In addition, MYC was found to upregulate miR-18a, which targets GCLC, resulting in decreased production of glutathione from glutamate, and increased flow of glutamine-derived carbon into the TCA cycle (Anderton et al., ). Gray lines indicate a decreased effect, and dotted lines indicate a multi-step metabolic pathway.
Paper: In vivo Reprogramming of Cancer Metabolism by MYC. Roman Camarda, et al. Front Cell Dev Biol. 2017;5:35. PMC5386977, F2
Pathway figure: MYC-dependent miRNA regulation of glutamine metabolism
